L-arginine biosynthesis in Porphyra umbilicalis (Purple laver) (Red alga)

Class: Amino-acid biosynthesis

Sub-pathway: N(2)-acetyl-L-ornithine from L-glutamate
Step 2 of 4: Acetylglutamate kinase, gene argB, UniProt P69366, EC 2.7.2.8
  N-acetyl-L-glutamate + ATP = N-acetyl-L-glutamyl 5-phosphate + ADP [RHEA:14629]
  Location: Plastid, chloroplast
  Evidence for the pathway: by sequence model
